EC 3.5.1.23: ceramidase (BRENDA) (part 2 of 10)
Reaction: a ceramide + H2O = a carboxylate + sphingosine
Inhibitors (-) in Homo sapiens: 2-mercaptoethanol [Galadari 2006]; Cu2+ [Galadari 2006, Ohlsson 2007, Sun 2010]; di-isopropyl fluorophosphate (the substrate protects against inhibition) [Galadari 2006]; dithiothreitol [Galadari 2006]; Fe2+ [Galadari 2006]; no inhibition by protease inhibitors such as aprotinin, PMSF, leupeptin, and pepstatin [Galadari 2006]; Zn2+ [Galadari 2006, Duan 2007b, Ohlsson 2007, Sun 2010]; desipramine downregulates acid ceramidase in cancer cells, which is almost completely reversible by leupeptin and CA074ME, but not by pepstatin A, mechanism, overview [Elojeimy 2006]; N-oleoylethanolamine (specific inhibition of acid ceramidase) [Monick 2004]; Triton X-100 [Duan 2007b]; CHAPS (20 mM, 50% inhibition) [Ohlsson 2007]; cholesterol (0.08 mM or below, decreases the hydrolysis of ceramide by a maximum of two-thirds) [Ohlsson 2007]; glycodeoxycholate [Ohlsson 2007]; Mg2+ (5 mM) [Ohlsson 2007]; Mn2+ (5 mM) [Ohlsson 2007]; taurocholate (20 mM, 50% inhibition) [Ohlsson 2007]; taurodeoxycholate [Ohlsson 2007]; ACER2-specific siRNA [Sun 2009]; phorbol myristate acetate (phorbol myristate acetate, PMA, decreases the expression of ACER2 in HeLa cells) [Sun 2009]; LCL385 [Mahdy 2009]; siRNA [Mahdy 2009]; desipramine (acid ceramidase) [Claus 2009]; (1S,2R)-D-erythro-2-(N-myristoylamino)-1-phenyl-1-propanol (i.e. D-e-MAPP, an alkaline ceramidase inhibitor, that potently and specifically inhibits ACER1, ACER2, and ACER3 activity) [Xu 2010]; cellular ACER2 activity is inhibited by depletion of Ca2+ from Golgi lumen [Sun 2010]; (1R,2R)-2-(N-tetradecanoylamino)-1-(4-nitrophenyl)-1,3-propanediol (potent inhibitor of acid ceramidase) [Canals 2011]; (1S, 2R)-D-erythro-2-(N-myristoylamino)-1-phenyl-1-propanol (inhibitor of alkaline ceramidase; inhibitor of alkaline ceramidase; inhibitor of neutral ceramidase) [Canals 2011]; CHAPS (inhibits in vitro neutral ceramidase activity) [Canals 2011]; Cu2+ (inhibitor of neutral ceramidase) [Canals 2011]; desipramine (inhibitor of acid ceramidase) [Canals 2011]; Fe2+ (inhibitor of neutral ceramidase) [Canals 2011]; glycodeoxycholate (inhibits in vitro neutral ceramidase activity) [Canals 2011]; LCL385 (inhibitor of acid ceramidase) [Canals 2011]; all stereoisomers of D-erythro-ceramide and sphingosine (L-threo, D-threo, and L-erythro isomers), N-methyl-D-erythro-sphingosine and D-erythro-urea-C16-ceramide show significant inhibitory effects on neural ceramidase; N-methyl ceramide, 1-O-methyl ceramide, cis-D-erythro ceramide or N,N-dimethyl-D-erythrosphingosine have no effect on neutral ceramidase [Canals 2011]
Inhibitors (-) in Homo sapiens: N-oleoylethanolamine (low potency, inhibitor of acid ceramidase) [Canals 2011]; phosphatidylcholine (inhibitor of alkaline ceramidase; inhibitor of alkaline ceramidase; inhibitor of neutral ceramidase) [Canals 2011]; taurocholate (inhibits in vitro neutral ceramidase activity) [Canals 2011]; taurodeoxycholate (inhibits in vitro neutral ceramidase activity) [Canals 2011]; Zn2+ (inhibitor of neutral ceramidase) [Canals 2011]; (1R,2R)-2-N-myristoylamino-1-(4-nitrophenyl)-1,3-propandiol [Park 2010]; (1S,2R)-2-N-myristoylamino-1-phenyl-1-propanol [Park 2010]; 1R,2R-(2-N-myristoylamino-1-(4-nitrophenyl)-1,3-dihydroxypropane) [Park 2010]; 1S,2S-(2-N-myristoylamino-1-(4-nitrophenyl)-1,3-dihydroxypropane) [Park 2010]; N-oleoylethanolamine [Park 2010, Draper 2011]; Ceranib-1 (i.e. 3-(3-(4-methoxyphenyl)acryloyl)-6-methyl-4-phenylquinolin-2(1H)-one) [Draper 2011]; Ceranib-2 (i.e. 3-[3-(4-methoxyphenyl)acryloyl]-4-phenyl-1H-quinolin-2-one) [Draper 2011]; D-NMAPPD [Draper 2011]; DMAPP has no affect on ceramidase activity up to at least 0.3 mM. N-oleoylethanolamine has no affect on ceramidase activity [Draper 2011]; 2-oxo-N-(4-phenylbutyl)-1,3-benzoxazole-3(2H)-carboxamide [Pizzirani 2015]; 6-(4-fluorophenyl)-2-oxo-N-(4-phenylbutyl)-1,3-benzoxazole-3(2H)-carboxamide [Pizzirani 2015]; 6-bromo-2-oxo-N-(4-phenylbutyl)-1,3-benzoxazole-3(2H)-carboxamide [Pizzirani 2015]; a class of benzoxazolone carboxamides act as the first potent and systemically active inhibitors of the acid ceramidase. Prototype members of this class inhibit the enzyme with low nanomolar potency by covalent binding to the catalytic cysteine. No inhibition by N-methyl-2-oxo-N-(4-phenylbutyl)-1,3-benzoxazole-3(2H)-carboxamide, 4-phenylbutyl 2-oxo-1,3-benzoxazole-3(2H)-carboxylate, and 3-(6-phenylhexanoyl)-1,3-benzoxazol-2(3H)-one, while 2-oxo-N-(4-phenylbutyl)-1,3-benzoxazole-3(2H)-carbothioamide is unstable [Pizzirani 2015]; (1R,2R)-2-(N-tetradecanoylamino)-1-(4-nitrophenyl)-1,3-propanediol [Bhabak 2012b]; (1S,2R)-D-erythro-2-(N-myristoylamino)-1-phenyl-1-propanol [Bhabak 2012b, Bhabak 2013a]; amide- and sulfonamide-based compounds as potential inhibitors of ceramidases, synthesis and inhibitory potencies, overview. The hydrophobicity and the steric effects of longer alkyl chains (n-Pr, n-Bu or t-Bu groups) at the phenyl ring are important for an enhanced selectivity towards acid ceramidase over neutral ceramidase [Bhabak 2012b]; N-(2-hydroxy-2-phenylethyl)dodecane-1-sulfonamide [Bhabak 2012b]
Inhibitors (-) in Homo sapiens: N-(2-hydroxy-2-phenylethyl)tetradecanamide [Bhabak 2012b, Bhabak 2013a]; N-[(1R,2R)-1,3-dihydroxy-1-(4-nitrophenyl)propan-2-yl]dodecane-1-sulfonamide [Bhabak 2012b]; N-[(1S,2R)-1-hydroxy-1-(4-nitrophenyl)propan-2-yl]dodecane-1-sulfonamide [Bhabak 2012b]; N-[(2R)-2-hydroxy-2-(4-methylphenyl)ethyl]tetradecanamide [Bhabak 2012b]; N-[(2S)-2-hydroxy-2-(4-methylphenyl)ethyl]tetradecanamide [Bhabak 2012b]; N-[2-(4-butylphenyl)-2-hydroxyethyl]tetradecanamide [Bhabak 2012b]; N-[2-(4-ethylphenyl)-2-hydroxyethyl]tetradecanamide [Bhabak 2012b]; N-[2-(4-fluorophenyl)-2-hydroxyethyl]tetradecanamide [Bhabak 2012b]; N-[2-(4-tert-butylphenyl)-2-hydroxyethyl]tetradecanamide [Bhabak 2012b]; N-[2-hydroxy-2-(3-hydroxyphenyl)ethyl]tetradecanamide [Bhabak 2012b]; N-[2-hydroxy-2-(3-methoxyphenyl)ethyl]tetradecanamide [Bhabak 2012b]; N-[2-hydroxy-2-(3-methylphenyl)ethyl]tetradecanamide [Bhabak 2012b]; N-[2-hydroxy-2-(4-hydroxyphenyl)ethyl]tetradecanamide [Bhabak 2012b]; N-[2-hydroxy-2-(4-methoxyphenyl)ethyl]tetradecanamide [Bhabak 2012b]; N-[2-hydroxy-2-(4-methylphenyl)ethyl]dodecane-1-sulfonamide [Bhabak 2012b]; N-[2-hydroxy-2-(4-methylphenyl)ethyl]tetradecanamide [Bhabak 2012b]; N-[2-hydroxy-2-(4-propylphenyl)ethyl]tetradecanamide [Bhabak 2012b]; N-[2-hydroxy-2-(pyridin-3-yl)ethyl]dodecane-1-sulfonamide [Bhabak 2012b]; N-[2-hydroxy-2-(pyridin-4-yl)ethyl]dodecane-1-sulfonamide [Bhabak 2012b]; N-[2-hydroxy-2-(pyridin-4-yl)ethyl]tetradecanamide [Bhabak 2012b, Bhabak 2013a]; oleoylethanolamide (i.e. N-oleylethanolamine; i.e. N-oleylethanolamine) [Bhabak 2012b, Bhabak 2013a]; (1R,2R)-2-(N-tetradecanoylamino)-1-(4-nitrophenyl)-1,3-propanediol (the efficacy of (1R,2R)-2-(N-tetradecanoylamino)-1-(4-nitrophenyl)-1,3-propanediol in vitro as well as in intact cells can be enhanced by suitable modification of functional groups; the efficacy of the inhibitor in vitro as well as in intact cells can be enhanced by suitable modification of functional groups) [Bhabak 2013a]; 12-amino-N-[(1R,2R)-1,3-dihydroxy-1-(4-nitrophenyl)propan-2-yl]dodecanamide [Bhabak 2013a]; structural modification of the known ceramidase inhibitors (1R,2R)-2-(N-tetradecanoylamino)-1-(4-nitrophenyl)-1,3-propanediol and N-[(1R,2R)-1,3-dihydroxy-1-(4-nitrophenyl)propan-2-yl]-12-(dimethylamino)dodecanamide generates more potent ceramidase inhibitors that are active in intact cells and not only elevates the cellular ceramide levels, but also enhances cell death [Bhabak 2013a]; N-[(1R,2R)-1,3-dihydroxy-1-(4-nitrophenyl)propan-2-yl]-12-(dimethylamino)dodecanamide [Bhabak 2013a]
Inhibitors (-) in Homo sapiens: N-[(1R,2R)-1,3-dihydroxy-1-(4-nitrophenyl)propan-2-yl]tridecan-1-aminium chloride [Bhabak 2013a]; N-[(1R,2R)-1,3-dihydroxy-1-phenylpropan-2-yl]tridecan-1-aminium chloride [Bhabak 2013a]; N-[(1R,2S)-1-hydroxy-1-phenylpropan-2-yl]-12-(1-methylhydrazinyl)dodecanamide [Bhabak 2013a]; N-[(2R)-2-hydroxy-2-(pyridin-3-yl)ethyl]-12-(1-methylhydrazinyl)dodecanamide [Bhabak 2013a]; N-[(2R)-2-hydroxy-2-(pyridin-4-yl)ethyl]-12-(1-methylhydrazinyl)dodecanamide [Bhabak 2013a]; N-[2-hydroxy-2-(pyridin-3-yl)ethyl]-12-(1-methylhydrazinyl)dodecanamide [Bhabak 2013a]; N-[2-hydroxy-2-(pyridin-3-yl)ethyl]tetradecanamide [Bhabak 2013a]; LCL521 (a lysosomotropic prodrug inhibitor of acid ceramidase, inhibition in vivo leads to decreased cell viability) [Cheng 2013]; (2E,4E)-N-[(2S,3R)-1,3-dihydroxyoctadecan-2-yl]hexa-2,4-dienamide [Camacho 2013]; (E)-4-[(2S,3R)-N-1,3-dihydroxyoctadecan-2-ylamino]4-oxo-2-butenoic acid [Camacho 2013]; (E)-N-[(2S,3R)-1,3-dihydroxyoctadecan-2-yl]but-2-enamide [Camacho 2013]; N-[(2S 3R)-1,3-dihydroxyoctadecan-2-yl]3-methyl-2-butenamide. [Camacho 2013]; N-[(2S,3R)-1,3-dihydroxyoctadecan-2-yl]2,2-dibromoacetamide (strong inhibition) [Camacho 2013]; N-[(2S,3R)-1,3-dihydroxyoctadecan-2-yl]2-bromoacetamide (strong inhibition) [Camacho 2013]; N-[(2S,3R)-1,3-dihydroxyoctadecan-2-yl]2-methylacrylamide (strong inhibition) [Camacho 2013]; N-[(2S,3R)-1,3-dihydroxyoctadecan-2-yl]acrylamide [Camacho 2013]; (1R, 2R)-2-(N-tetradecanoylamino)-1-(4-nitrophenyl)-1,3-propanediol (inhibits in vitro) [Realini 2013]; (1S,2R)-D-erythro-2-(N-myristoylamino)-1-phenyl-1-propanol (inhibits in vitro) [Realini 2013]; 5-chloro-N-hexyl-2,4-dioxo-pyrimidine-1-carboxamide [Realini 2013]; 5-trifluoromethyl-N-hexyl-2,4-dioxo-pyrimidine-1-carboxamide [Realini 2013]; carmofur (a drug used in treatment of colorectal cancers and a potent in vivo active inhibitor of intracellular acid ceramidase activity. The potent noncompetitive inhibitor enzyme inhibitor has is anti-proliferative effects. Carmofur inhibits acid ceramidase and increases ceramide levels in human SW403 and LNCaP cells) [Realini 2013]; modifications in the chemical scaffold of carmofur yield acid ceramidase inhibitors that act synergistically with standard antitumoral drugs to prevent cancer cell proliferation, design of chemosensitizing agents, overview [Realini 2013]; N-hexyl-2,4-dioxo-pyrimidine-1-carboxamide [Realini 2013]; N-hexyl-5-methyl-2,4-dioxo-pyrimidine-1-carboxamide [Realini 2013]; oleoylethanolamide (i.e. N-oleylethanolamine, inhibits in vitro) [Realini 2013]
Inhibitors (-) in Homo sapiens: (1R,2R)-2-N-(tetradecanoylamino)-1-(4'-nitrophenyl)-propyl-1,3-O,O-(N,N-dimethylamino)acetate dihydrochloride (i.e. LCL521 or Di-DMG-B13, is a lysosomotropic inhibitor of ACDase, inhibition mechanism, overview. Low dose of LCL521 (0.001 mM) effectively inhibits ACDase in cells, but the effects are transient. A higher dose of LCL521 (0.01 mM) causes profound decrease of sphingosine and increase of ceramide, but additionally affects the processing and regeneration of the ACDase protein, with biphasic and reversible effects on the expression of ACDase, which parallels the long term changes of cellular sphingosine and ceramide. Finally, the higher concentrations of LCL521 also inhibit dihydroceramide desaturase (DES-1, EC 1.14.19.17). LCL521 inhibits ACDase specifically among the ceramidases in vitro, which is reinforced by the lysosomal targeting) [Bai 2018]; 1-hexylcarbamoyl-5-fluorouracil (i.e. carmofur) [Ferraz 2016]; 2-bromo-N-[(2S,3R)-1,3-dihydroxynonadecan-2-yl]acetamide [Ordonez 2019]; 2-bromo-N-[(2S,3R,4E)-1,3-dihydroxyoctadec-4-en-2-yl]acetamide [Ordonez 2019]; 2-bromo-N-[(2S,3R,4Z)-1,3-dihydroxyoctadec-4-en-2-yl]acetamide [Ordonez 2019]; 2-chloro-N-[(2S,3R)-1,3-dihydroxyoctadecan-2-yl]acetamide [Ordonez 2019]; 2-chloro-N-[(2S,3R,4Z)-1,3-dihydroxyoctadec-4-en-2-yl]acetamide [Ordonez 2019]; Bodipy-SOBRAC [Ordonez 2019]; Bodipy-SOCLAC [Ordonez 2019]; synthesis of several analogues of SABRAC that are potent irreversible enzyme inhibitors by reaction with the active site Cys143, fluorescent SABRAC analogues are used for enzyme detection [Ordonez 2019]; N-[(2S,3R,4E)-14-azido-1,3-dihydroxytetradec-4-en-2-yl]-2-bromoacetamide [Ordonez 2019]; SABRAC (an acid ceramidase inhibitor) [Ordonez 2019]; C6-urea-ceramide (an nCDase inhibitor) [Sakamoto 2018]; carmofur (a specific ASAH1 inhibitor, inhibition by carmofur contributes to cytotoxicity) [Doan 2017]
Ki in Homo sapiens: 0.0000267 mM for Bodipy-SOBRAC (25 mM sodium acetate buffer, pH 4.5, 37°C, substrate 2,4-dideoxy-2-(dodecanoylamino)-5-O-(2-oxo-2H-1-benzopyran-7-yl)-D-erythro-pentitol) [Ordonez 2019]; 0.0000297 mM for 2-bromo-N-[(2S,3R,4E)-1,3-dihydroxyoctadec-4-en-2-yl]acetamide (25 mM sodium acetate buffer, pH 4.5, 37°C, substrate 2,4-dideoxy-2-(dodecanoylamino)-5-O-(2-oxo-2H-1-benzopyran-7-yl)-D-erythro-pentitol) [Ordonez 2019]; 0.0000357 mM for N-[(2S,3R,4E)-14-azido-1,3-dihydroxytetradec-4-en-2-yl]-2-bromoacetamide (25 mM sodium acetate buffer, pH 4.5, 37°C, substrate 2,4-dideoxy-2-(dodecanoylamino)-5-O-(2-oxo-2H-1-benzopyran-7-yl)-D-erythro-pentitol) [Ordonez 2019]; 0.0000971 mM for 2-chloro-N-[(2S,3R)-1,3-dihydroxyoctadecan-2-yl]acetamide (25 mM sodium acetate buffer, pH 4.5, 37°C, substrate 2,4-dideoxy-2-(dodecanoylamino)-5-O-(2-oxo-2H-1-benzopyran-7-yl)-D-erythro-pentitol) [Ordonez 2019]; 0.0000988 mM for Bodipy-SOCLAC (25 mM sodium acetate buffer, pH 4.5, 37°C, substrate 2,4-dideoxy-2-(dodecanoylamino)-5-O-(2-oxo-2H-1-benzopyran-7-yl)-D-erythro-pentitol) [Ordonez 2019]
IC50 in Homo sapiens: 0.028 mM for Ceranib-2 (at 37°C, pH not specified in the publication) [Draper 2011]; 0.055 mM for Ceranib-1 (at 37°C, pH not specified in the publication) [Draper 2011]; 0.000031 mM for 6-bromo-2-oxo-N-(4-phenylbutyl)-1,3-benzoxazole-3(2H)-carboxamide (pH 7.4, 37°C) [Pizzirani 2015]; 0.000064 mM for 2-oxo-N-(4-phenylbutyl)-1,3-benzoxazole-3(2H)-carboxamide (pH 7.4, 37°C) [Pizzirani 2015]; 0.000079 mM for 6-(4-fluorophenyl)-2-oxo-N-(4-phenylbutyl)-1,3-benzoxazole-3(2H)-carboxamide (pH 7.4, 37°C) [Pizzirani 2015]
KM in Homo sapiens: 0.149 mM for N-lauroylsphingosine [Bernardo 1995]; 0.389 mM for N-lauroylsphingosine (pH 4.5, 37°C, recombinant AC expressed in CHO cells, 14C-labeled substrate) [He 2003]; 0.4132 mM for N-lauroylsphingosine (pH 4.5, 37°C, recombinant AC expressed in CHO cells, BODIPY-conjugated substrate) [He 2003]; classical MichaelisMenten kinetics [Galadari 2006]; 0.06 mM for D-erythro-C12-4-nitrobenzo-2-oxa-1,3-diazole-ceramide (pH 7.5, 37°C, recombinant enzyme) [Galadari 2006]; 0.01302 mM for N-octanoylsphingosine [Ohlsson 2007]; ACER2 follows Michaelis-Menten kinetics [Sun 2010]; 0.0721 mM for C20:1-ceramide (pH 9.0, 37°C) [Sun 2010]; 0.0773 mM for C18:1-ceramide (pH 9.0, 37°C) [Sun 2010]; 0.0814 mM for D-erythro-C24:1-ceramide (pH 9.0, 37°C) [Sun 2010]; 0.0915 mM for C20:0-ceramide (pH 9.0, 37°C) [Sun 2010]; 0.0948 mM for C18:0-ceramide (pH 9.0, 37°C) [Sun 2010]; 0.0985 mM for C16:0-ceramide (pH 9.0, 37°C) [Sun 2010]; 0.1146 mM for C14:0-ceramide (pH 9.0, 37°C) [Sun 2010]; 0.1338 mM for C12:0-ceramide (pH 9.0, 37°C) [Sun 2010]; 0.1432 mM for C24:0-ceramide (pH 9.0, 37°C) [Sun 2010]; 0.2242 mM for C6:0-ceramide (pH 9.0, 37°C) [Sun 2010]; kinetics, overview [Bhabak 2012a]; 0.036 mM for N-[(2S,3R,4E)-13-[[9-(ethylamino)-5-oxo-5H-benzo[a]phenoxazin-2-yl]oxy]-1,3-dihydroxytridec-4-en-2-yl]hexadecanamide (pH 7.0, 37°C, recombinant enzyme) [Bhabak 2012a]; 0.082 mM for N-[(2S,3R,4E)-13-[[9-(ethylamino)-5-oxo-5H-benzo[a]phenoxazin-2-yl]oxy]-1,3-dihydroxytridec-4-en-2-yl]hexadecanamide (pH 4.5, 37°C, recombinant enzyme) [Bhabak 2012a]; 0.085 mM for N-[(2S,3R,4E)-1,3-dihydroxynonadec-4-en-2-yl]-12-[[9-(ethylamino)-5-oxo-5H-benzo[a]phenoxazin-2-yl]oxy]dodecanamide (pH 7.0, 37°C, recombinant enzyme) [Bhabak 2012a]; 0.087 mM for (2R,3Z)-2-([(2E)-1-hydroxy-12-[(7-nitro-2,1,3-benzoxadiazol-4-yl)amino]dodec-2-en-1-yl]amino)heptadec-3-ene-1,3-diol (pH 4.5, 37°C, recombinant enzyme) [Bhabak 2012a]; 0.11 mM for N-[(2S,3R,4E)-1,3-dihydroxynonadec-4-en-2-yl]-12-[[9-(ethylamino)-5-oxo-5H-benzo[a]phenoxazin-2-yl]oxy]dodecanamide (pH 4.5, 37°C, recombinant enzyme) [Bhabak 2012a]; 0.19 mM for (2R,3Z)-2-([(2E)-1-hydroxy-12-[(7-nitro-2,1,3-benzoxadiazol-4-yl)amino]dodec-2-en-1-yl]amino)heptadec-3-ene-1,3-diol (pH 7.0, 37°C, recombinant enzyme) [Bhabak 2012a]; 0.193 mM for N-[(2S,3R,4E)-1,3-dihydroxy-14-[(7-nitro-2,1,3-benzoxadiazol-4-yl)amino]tetradec-4-en-2-yl]hexadecanamide (pH 7.0, 37°C, recombinant enzyme) [Bhabak 2012a]; 0.204 mM for N-[(2S,3R,4E)-1,3-dihydroxy-14-[(7-nitro-2,1,3-benzoxadiazol-4-yl)amino]tetradec-4-en-2-yl]hexadecanamide (pH 4.5, 37°C, recombinant enzyme) [Bhabak 2012a]
KM in Homo sapiens: 0.1418 mM for N-[(2S,3R,4E)-7-[[9-(diethylamino)-5-oxo-5H-benzo[a]phenoxazin-3-yl]oxy]-1,3-dihydroxyhept-4-en-2-yl]-11-[(7-nitro-2,1,3-benzoxadiazol-4-yl)amino]undecanamide (pH 7.0, 37°C) [Bhabak 2013b]; Michaelis-Menten kinetics [Ordonez 2019]; Michaelis-Menten kinetic analysis [Vasiliauskaite-Brooks 2017]; 0.0156 mM for C18-ceramide (pH and temperature not specified in the publication) [Vasiliauskaite-Brooks 2017]; 0.033 mM for NBD-C12-ceramide (pH 7.0, 28°C, recombinant enzyme) [Airola 2015]
kcat in Homo sapiens: 0.00049 s-1 for C18-ceramide (pH and temperature not specified in the publication) [Vasiliauskaite-Brooks 2017]; 0.7 s-1 for NBD-C12-ceramide (pH 7.0, 28°C, recombinant enzyme) [Airola 2015]
kcat/KM in Homo sapiens: 0.031 mM-1 s-1 for C18-ceramide (pH and temperature not specified in the publication) [Vasiliauskaite-Brooks 2017]; 21.21 mM-1 s-1 for NBD-C12-ceramide (pH 7.0, 28°C, recombinant enzyme) [Airola 2015]
Specific activity in Homo sapiens: 0.00593 µmol/min/mg [Bernardo 1995]; 0.0081 µmol/min/mg [Linke 1999]; 0.0338 µmol/min/mg (pH 4.5, 37°C, recombinant AC expressed in CHO cells, hydrolysis of N-lauroylsphingosine) [He 2003]; relative activities of wild-type and mutant enzymes, overview [Galadari 2006]; sphingolipid level analysis by mass spectrometry, overview [Xu 2006]; cell sphingolipid content analysis [Elojeimy 2006]; sphingolipid and cell survival analysis, overview [Monick 2004]; relative activities of isozymes during keratinocyte differentiation, tissue distribution of isozymes expression levels, overview [Houben 2006]; 3.647 µmol/min/mg [Ohlsson 2007]
Function in Homo sapiens: metabolism (the enzyme is one of the key players, which determine the dynamic balance between the intracellular levels of ceramide and its breakdown products, in ceramide metabolism and sphingolipid biosynthesis, metabolism and interconversions, overview) [Claus 2009]; ceramidase inhibition abolishes contractile effects in cardiomyocytes [Claus 2009]; metabolism (ceramide metabolism, sphingolipid signaling, and aberrant ceramide signaling and cancer development, overview. Pathways of sphingolipid metabolism, overview) [Liu 2009]; human acid ceramidase deficiency is associated with Farber disease. It plays a role in androgen depletion therapy and in resistance to chemotherapy and to radiation therapy, overview [Liu 2009]; physiological function (the enzyme is involved in ceramide metabolism and is a critical regulator of cancer cell growth and/or survival, acid ceramidase upregulation in prostate cancer plays a role in tumor development. A dysfunctional ceramide pathway is responsible for tumor progression and resistance to chemotherapy and radiation) [Liu 2009]; physiological function (acid ceramidase improves the quality of oocytes and embryos and the outcome of in vitro fertilization, the level of the enzyme is positively correlated with the quality of human embryos formed in vitro. Addition of recombinant acid ceramidase to human oocyte culture medium maintains the healthy cell morphology in vitro) [Eliyahu 2010]; alkaline ceramidase overexpression along with sphingosine 1-phosphate lyase knockdown results in sphingosine 1-phosphate accumulation in cells [Xu 2010]; physiological function (alkaline ceramidases have a compensatory role in controlling sphingosine and sphingosine 1-phosphate generation in erythroid cells) [Xu 2010]; metabolism (inverse regulation of ACER2 and dihydrosphingosine desaturase is an important mechanism by which N-(4-hydroxyphenyl)retinamide exerts its cytotoxic and apoptotic effects in tumor cells) [Mao 2010]; physiological function (ACER2 catalyzes the hydrolysis of dihydroceramides to generate dihydrosphingosine. ACER2 upregulation plays a key role in mediating the N-(4-hydroxyphenyl)retinamide-induced generation of dihydrosphingosine as well as the cytotoxicity of 4-HPR in tumor cells, while ACER3 has a limited role, overview) [Mao 2010]; in cells, ACER3 overexpression decreases C18:1- and C20:1-ceramides and dihydroceramides, whereas ACER3 knockdown by RNA interference in HeLa cells has the opposite effect. ACER3 knockdown inhibits cell proliferation and up-regulates the cyclin-dependent kinase inhibitor p21CIP1/WAF1. Blocking p21CIP1/WAF1 up-regulation attenuates the inhibitory effect of ACER3 knockdown on cell proliferation, suggesting that ACER3 knockdown inhibits cell proliferation because of p21CIP1/WAF1 up-regulation. ACER3 knockdown inhibits cell apoptosis in response to serum deprivation. ACER3 knockdown up-regulates the expression of ACER2, and the ACER2 up-regulation decreases non-ULC ceramide species while increasing both sphingosine and its phosphate [Hu 2010]
Function in Homo sapiens: physiological function (ACER3 specifically controls the hydrolysis of ceramides carrying unsaturated long acyl chains, unsaturated long-chain ceramides) [Hu 2010]; physiological function (ACER2 plays an important role in cellular responses by regulating the hydrolysis of ceramides in cells, activity regulation, overview) [Sun 2010]; malfunction (abnormal overexpression of acid ceramidase is related to tumor progression and protection from cell death, while deficiency of acid ceramidase results in Farber disease) [Canals 2011]; physiological function (acid ceramidase activity enhances acid sphingomyelinase secretion) [Canals 2011]; physiological function (intestinal secreted neutral ceramidase is involved in digestion of dietary sphingolipids) [Canals 2011]; physiological function (the enzyme determines cell fate, namely, death or survival, by controlling the balance between the intracellular levels of ceramide and sphingosine 1-phosphate. Acid ceramidase plays an important role in tumorigenesis and in prolonging the survival of cells) [Park 2010]; physiological function (acid ceramidase, through generation of sphingosine-1-phosphate, promotes an invasive phenotype in prostate cancer and promotes Ets1 nuclear expression and binding to the promoter region of matrix-degrading protease cathepsin B. Acid ceramidase overexpression promotes pericellular localization of cathepsin B and its translocation to the outer leaflet of the cell membrane) [Beckham 2012]; malfunction (cells deficient in acid ceramidase exhibit defects in CCL5 transcriptional induction) [Jenkins 2011]; physiological function (co-expression of acid sphingomyelinase and acid ceramidase is sufficient to strongly induce CCL5 transcription) [Jenkins 2011]; malfunction (acid ceramidase ASAH1 knockdown leads to a decrease in cell proliferation with a concomitant reduction in the protein levels of BETA-catenin, proliferating cell nuclear antigen, and cyclin B2. ASAH1 silencing increases basal and cAMP-dependent cortisol and dehydroepiandrosterone secretion) [Lucki 2012a]; malfunction (a tetracycline-inducible ASAH1 short hairpin RNA H295R human adrenocortical stable cell line shows increased transcription of multiple steroidogenic genes, including Cytochrome P450 monooxygenase (CYP)17A1, CYP11B1/2, CYP21A2, steroidogenic acute regulatory protein, hormone-sensitive lipase, 18-kDa translocator protein, and the melanocortin-2 receptor. Induced gene expression positively correlates with enhanced histone H3 acetylation at target promoters. Repression of ASAH1 expression also induces the expression of members of the nuclear receptor nuclear receptor subfamily 4 family while concomitantly suppressing the expression of dosage-sensitive sex reversal, adrenal hypoplasia critical region, on chromosome X, gene 1. ASAH1 knockdown alters the expression of genes involved in sphingolipid metabolism and changes the cellular amounts of distinct sphingolipid species. Enzyme silencing increases basal and cAMP-dependent cortisol and dehydroepiandrosterone secretion, establishing ASAH1 as a pivotal regulator of steroidogenic capacity in the human adrenal cortex) [Lucki 2012a]
Function in Homo sapiens: physiological function (acid ceramidase ASAH1 is a global regulator of steroidogenic capacity and adrenocortical gene expression) [Lucki 2012a]; physiological function (acid ceramidase directly regulates the intracellular balance of ceramide, sphingosine, and sphingosine-1-phosphate by catalyzing the hydrolysis of ceramide into sphingosine. The enzyme plays a role in glucocorticoid production and regulating steroidogenic capacity) [Lucki 2012a]; physiological function (ceramide hydrolysis by acid ceramidase stops the biological activity of ceramides and influences survival and function of normal and neoplastic cells) [Pizzirani 2015]; evolution (ceramidases are classified into three distinct groups, acid (Asah1), neutral (Asah2), and alkaline (Asah3) CDases, based on their primary structure and optimum pH. Acid CDase catabolizes ceramide in lysosomes and is found only in vertebrates. In contrast, the distribution of neutral and alkaline CDases is broad, with both being found in species ranging from lower eukaryotes to mammals; however, only neutral CDase is found in prokaryotes, including some pathogenic bacteria. Neutral CDase is thought to have gained a specific domain (mucin box) in the N-terminal region after the vertebrate split, allowing the enzyme to be stably expressed at the plasmamembrane as a type II membrane protein. Molecular evolution of neutral ceramidase acquiring a mucin box, overview) [Ito 2014]; enzyme structure-function relationship, homology modeling of the enzymes using Pseudomonas CDase as the template, overview. The enzyme contains a signal/anchor sequence and a mucin box [Ito 2014]; physiological function (neutral CDase is expressed in the intestines of humans and plays a major role in ceramide metabolism in the gut) [Ito 2014]; physiological function (the influence of sphingolipids, such as ceramide and its metabolite sphingosine 1-phosphate, on signal transduction pathways under cell stress is important to survival adaptation responses. A protective feedback mechanism mitigates the apoptotic effect of ionizing radiation-induced ceramide generation. c-Jun-regulated acid veramidase mediates PCa cell radioresistance and relapse in vitro and in vivo) [Cheng 2013]; malfunction (ASAH1-knockdown PC-3/Mc cells show impairment of ceramide catabolism with increased sphingosine levels, sphingolipid content, overview. ASAH1 knockdown by shRNA inhibits the growth of PC-3/Mc cells under low-density and low-serum conditions and abrogates their anchorage-independent colony-forming potential) [Camacho 2013]

References:
[Bernardo 1995] Bernardo, K.; Hurwitz, R.; Zenk, T.; Desnick, R.J.; Ferlinz, K.; Schuchman, E.H.; Sandhoff, K. Purification, characterization, and biosynthesis of human acid ceramidase (1995), J. Biol. Chem., 270, 11098-11102.
[Linke 1999] Linke, T.; Lansmann, S.; Sandhoff, K. Purification of acid ceramidase from human pacenta (1999), Methods Enzymol., 311, 201-207.
[He 2003] He, X.; Okino, N.; Dhami, R.; Dagan, A.; Gatt, S.; Schulze, H.; Sandhoff, K.; Schuchman, E.H. Purification and characterization of recombinant, human acid ceramidase. Catalytic reactions and interactions with acid sphingomyelinase (2003), J. Biol. Chem., 278, 32978-32986.
[Galadari 2006] Galadari, S.; Wu, B.X.; Mao, C.; Roddy, P.; El Bawab, S.; Hannun, Y.A. Identification of a novel amidase motif in neutral ceramidase (2006), Biochem. J., 393, 687-695.
[Xu 2006] Xu, R.; Jin, J.; Hu, W.; Sun, W.; Bielawski, J.; Szulc, Z.; Taha, T.; Obeid, L.M.; Mao, C. Golgi alkaline ceramidase regulates cell proliferation and survival by controlling levels of sphingosine and S1P (2006), FASEB J., 20, 1813-1825.
[Elojeimy 2006] Elojeimy, S.; Holman, D.H.; Liu, X.; El-Zawahry, A.; Villani, M.; Cheng, J.C.; Mahdy, A.; Zeidan, Y.; Bielwaska, A.; Hannun, Y.A.; Norris, J.S. New insights on the use of desipramine as an inhibitor for acid ceramidase (2006), FEBS Lett., 580, 4751-4756.
[Monick 2004] Monick, M.M.; Mallampalli, R.K.; Bradford, M.; McCoy, D.; Gross, T.J.; Flaherty, D.M.; Powers, L.S.; Cameron, K.; Kelly, S.; Merrill, A.H.; Hunninghake, G.W. Cooperative prosurvival activity by ERK and Akt in human alveolar macrophages is dependent on high levels of acid ceramidase activity (2004), J. Immunol., 173, 123-135.
[Houben 2006] Houben, E.; Holleran, W.M.; Yaginuma, T.; Mao, C.; Obeid, L.M.; Rogiers, V.; Takagi, Y.; Elias, P.M.; Uchida, Y. Differentiation-associated expression of ceramidase isoforms in cultured keratinocytes and epidermis (2006), J. Lipid Res., 47, 1063-1070.
[Duan 2007b] Duan, R. Sphingomyelinase and ceramidase in the intestinal tract (2007), Eur. J. Lipid Sci. Technol., 109, 987-993.
[Ohlsson 2007] Ohlsson, L.; Palmberg, C.; Duan, R.D.; Olsson, M.; Bergman, T.; Nilsson, A. Purification and characterization of human intestinal neutral ceramidase (2007), Biochimie, 89, 950-960.
[Sun 2009] Sun, W.; Hu, W.; Xu, R.; Jin, J.; Szulc, Z.M.; Zhang, G.; Galadari, S.H.; Obeid, L.M.; Mao, C. Alkaline ceramidase 2 regulates beta1 integrin maturation and cell adhesion (2009), FASEB J., 23, 656-666.
[Mahdy 2009] Mahdy, A.E.; Cheng, J.C.; Li, J.; Elojeimy, S.; Meacham, W.D.; Turner, L.S.; Bai, A.; Gault, C.R.; McPherson, A.S.; Garcia, N.; Beckham, T.H.; Saad, A.; Bielawska, A.; Bielawski, J.; Hannun, Y.A.; Keane, T.E.; Taha, M.I.; Hammouda, H.M.; Norris, J.S.; Liu, X. Acid ceramidase upregulation in prostate cancer cells confers resistance to radiation: AC inhibition, a potential radiosensitizer (2009), Mol. Ther., 17, 430-438.
[Claus 2009] Claus, R.A.; Dorer, M.J.; Bunck, A.C.; Deigner, H.P. Inhibition of sphingomyelin hydrolysis: targeting the lipid mediator ceramide as a key regulator of cellular fate (2009), Curr. Med. Chem., 16, 1978-2000.
[Liu 2009] Liu, X.; Cheng, J.C.; Turner, L.S.; Elojeimy, S.; Beckham, T.H.; Bielawska, A.; Keane, T.E.; Hannun, Y.A.; Norris, J.S. Acid ceramidase upregulation in prostate cancer: role in tumor development and implications for therapy (2009), Expert Opin. Ther. Targets, 13, 1449-1458.
[Eliyahu 2010] Eliyahu, E.; Shtraizent, N.; Martinuzzi, K.; Barritt, J.; He, X.; Wei, H.; Chaubal, S.; Copperman, A.B.; Schuchman, E.H. Acid ceramidase improves the quality of oocytes and embryos and the outcome of in vitro fertilization (2010), FASEB J., 24, 1229-1238.
[Xu 2010] Xu, R.; Sun, W.; Jin, J.; Obeid, L.M.; Mao, C. Role of alkaline ceramidases in the generation of sphingosine and its phosphate in erythrocytes (2010), FASEB J., 24, 2507-2515.
[Mao 2010] Mao, Z.; Sun, W.; Xu, R.; Novgorodov, S.; Szulc, Z.M.; Bielawski, J.; Obeid, L.M.; Mao, C. Alkaline ceramidase 2 (ACER2) and its product dihydrosphingosine mediate the cytotoxicity of 4-HPR in tumor cells (2010), J. Biol. Chem., 285, 29087-29090.
[Hu 2010] Hu, W.; Xu, R.; Sun, W.; Szulc, Z.M.; Bielawski, J.; Obeid, L.M.; Mao, C. Alkaline ceramidase 3 (ACER3) hydrolyzes unsaturated long-chain ceramides, and its down-regulation inhibits both cell proliferation and apoptosis (2010), J. Biol. Chem., 285, 7964-7976.
[Sun 2010] Sun, W.; Jin, J.; Xu, R.; Hu, W.; Szulc, Z.M.; Bielawski, J.; Obeid, L.M.; Mao, C. Substrate specificity, membrane topology, and activity regulation of human alkaline ceramidase 2 (ACER2) (2010), J. Biol. Chem., 285, 8995-9007.
[Canals 2011] Canals, D.; Perry, D.M.; Jenkins, R.W.; Hannun, Y.A. Drug targeting of sphingolipid metabolism: sphingomyelinases and ceramidases (2011), Br. J. Pharmacol., 163, 694-712.
[Park 2010] Park, J.; Yoon, S. Ceramide, a crucial functional lipid, and its metabolic regulation by acid ceramidase (2010), Food Sci. Biotechnol., 19, 859-864.
[Beckham 2012] Beckham, T.H.; Lu, P.; Cheng, J.C.; Zhao, D.; Turner, L.S.; Zhang, X.; Hoffman, S.; Armeson, K.E.; Liu, A.; Marrison, T.; Hannun, Y.A.; Liu, X. Acid ceramidase-mediated production of sphingosine 1-phosphate promotes prostate cancer invasion through upregulation of cathepsin B (2012), Int. J. Cancer, 131, 2034-2043.
[Jenkins 2011] Jenkins, R.W.; Clarke, C.J.; Canals, D.; Snider, A.J.; Gault, C.R.; Heffernan-Stroud, L.; Wu, B.X.; Simbari, F.; Roddy, P.; Kitatani, K.; Obeid, L.M.; Hannun, Y.A. Regulation of CC ligand 5/RANTES by acid sphingomyelinase and acid ceramidase (2011), J. Biol. Chem., 286, 13292-13303.
[Draper 2011] Draper, J.M.; Xia, Z.; Smith, R.A.; Zhuang, Y.; Wang, W.; Smith, C.D. Discovery and evaluation of inhibitors of human ceramidase (2011), Mol. Cancer Ther., 10, 2052-2061.
[Lucki 2012a] Lucki, N.C.; Bandyopadhyay, S.; Wang, E.; Merrill, A.H.; Sewer, M.B. Acid ceramidase (ASAH1) is a global regulator of steroidogenic capacity and adrenocortical gene expression (2012), Mol. Endocrinol., 26, 228-243.
[Pizzirani 2015] Pizzirani, D.; Bach, A.; Realini, N.; Armirotti, A.; Mengatto, L.; Bauer, I.; Girotto, S.; Pagliuca, C.; De Vivo, M.; Summa, M.; Ribeiro, A.; Piomelli, D. Benzoxazolone carboxamides: potent and systemically active inhibitors of intracellular acid ceramidase (2015), Angew. Chem. Int. Ed. Engl., 54, 485-489.
[Ito 2014] Ito, M.; Okino, N.; Tani, M. New insight into the structure, reaction mechanism, and biological functions of neutral ceramidase (2014), Biochim. Biophys. Acta, 1841, 682-691.
[Bhabak 2012a] Bhabak, K.; Proksch, D.; Redmer, S.; Arenz, C. Novel fluorescent ceramide derivatives for probing ceramidase substrate specificity (2012), Bioorg. Med. Chem., 20, 6154-6161.
[Bhabak 2012b] Bhabak, K.; Arenz, C. Novel amide- and sulfonamide-based aromatic ethanolamines: Effects of various substituents on the inhibition of acid and neutral ceramidases (2012), Bioorg. Med. Chem., 20, 6162-6170.
[Bhabak 2013a] Bhabak, K.P.; Kleuser, B.; Huwiler, A.; Arenz, C. Effective inhibition of acid and neutral ceramidases by novel B-13 and LCL-464 analogues (2013), Bioorg. Med. Chem., 21, 874-882.
[Bhabak 2013b] Bhabak, K.P.; Hauser, A.; Redmer, S.; Banhart, S.; Heuer, D.; Arenz, C. Development of a novel FRET probe for the real-time determination of ceramidase activity (2013), ChemBioChem, 14, 1049-1052.
[Cheng 2013] Cheng, J.; Bai, A.; Beckham, T.; Tucker Marrison, S.; Yount, C.; Young, K.; Lu, P.; Bartlett, A.; Wu, B.; Keane, B.; Armeson, K.; Marshall, D.; Keane, T.; Smith, M.; Ellen Jones, E.; Drake Jr., R.; Bielawska, A.; Norris, J.; Liu, X. Radiation-induced acid ceramidase confers prostate cancer resistance and tumor relapse (2013), J. Clin. Invest., 123, 4344-4358.
[Camacho 2013] Camacho, L.; Meca-Cortes, O.; Abad, J.L.; Garcia, S.; Rubio, N.; Diaz, A.; Celia-Terrassa, T.; Cingolani, F.; Bermudo, R.; Fernandez, P.L.; Blanco, J.; Delgado, A.; Casas, J.; Fabrias, G.; Thomson, T.M. Acid ceramidase as a therapeutic target in metastatic prostate cancer (2013), J. Lipid Res., 54, 1207-1220.
[Realini 2013] Realini, N.; Solorzano, C.; Pagliuca, C.; Pizzirani, D.; Armirotti, A.; Luciani, R.; Costi, M.P.; Bandiera, T.; Piomelli, D. Discovery of highly potent acid ceramidase inhibitors with in vitro tumor chemosensitizing activity (2013), Sci. Rep., 3, 1035.
[Bai 2018] Bai, A.; Bielawska, A.; Rahmaniyan, M.; Kraveka, J.M.; Bielawski, J.; Hannun, Y.A. Dose dependent actions of LCL521 on acid ceramidase and key sphingolipid metabolites (2018), Bioorg. Med. Chem., 26, 6067-6075 .
[Ferraz 2016] Ferraz, M.J.; Marques, A.R.; Appelman, M.D.; Verhoek, M.; Strijland, A.; Mirzaian, M.; Scheij, S.; Ouairy, C.M.; Lahav, D.; Wisse, P.; Overkleeft, H.S.; Boot, R.G.; Aerts, J.M. Lysosomal glycosphingolipid catabolism by acid ceramidase formation of glycosphingoid bases during deficiency of glycosidases (2016), FEBS Lett., 590, 716-725 .
[Ordonez 2019] Ordonez, Y.F.; Abad, J.L.; Aseeri, M.; Casas, J.; Garcia, V.; Casasampere, M.; Schuchman, E.H.; Levade, T.; Delgado, A.; Triola, G.; Fabrias, G. Activity-based imaging of acid ceramidase in living cells (2019), J. Am. Chem. Soc., 141, 7736-7742 .
[Sakamoto 2018] Sakamoto, W.; Coant, N.; Canals, D.; Obeid, L.M.; Hannun, Y.A. Functions of neutral ceramidase in the Golgi apparatus (2018), J. Lipid Res., 59, 2116-2125 .
[Vasiliauskaite-Brooks 2017] Vasiliauskaite-Brooks, I.; Sounier, R.; Rochaix, P.; Bellot, G.; Fortier, M.; Hoh, F.; De Colibus, L.; Bechara, C.; Saied, E.M.; Arenz, C.; Leyrat, C.; Granier, S. Structural insights into adiponectin receptors suggest ceramidase activity (2017), Nature, 544, 120-123 .
[Doan 2017] Doan, N.B.; Nguyen, H.S.; Al-Gizawiy, M.M.; Mueller, W.M.; Sabbadini, R.A.; Rand, S.D.; Connelly, J.M.; Chitambar, C.R.; Schmainda, K.M.; Mirza, S.P. Acid ceramidase confers radioresistance to glioblastoma cells (2017), Oncol. Rep., 38, 1932-1940 .
[Airola 2015] Airola, M.V.; Allen, W.J.; Pulkoski-Gross, M.J.; Obeid, L.M.; Rizzo, R.C.; Hannun, Y.A. Structural basis for ceramide recognition and hydrolysis by human neutral ceramidase (2015), Structure, 23, 1482-1491 .